A KEGG ortholog group

[Pathways]
Two-component system (map02020)

[Functional classification]
KEGG Orthology (KO) > Brite Hierarchies > Protein families: signaling and cellular processes > Two-component system
Two-component system > OmpR family > MtrB-MtrA (osmotic stress response)

The ortholog described above: two-component system, OmpR family, response regulator MtrA
KEGG ortholog K07670
Symbol: mtrA

[Genes in model organisms]
Mycobacterium tuberculosis H37Rv: mtrA

[Cross-references]
COG: COG0745
GO: 0000156

[References]
Nguyen HT et al. A lipoprotein modulates activity of the MtrAB two-component system to provide intrinsic multidrug resistance, cytokinetic control and cell wall homeostasis in Mycobacterium. Mol Microbiol 76:348-64 (2010) doi:10.1111/j.1365-2958.2010.07110.x
Hutchings MI. Unusual two-component signal transduction pathways in the actinobacteria. Adv Appl Microbiol 61:1-26 (2007) doi:10.1016/S0065-2164(06)61001-0
Kramer R. Osmosensing and osmosignaling in Corynebacterium glutamicum. Amino Acids 37:487-97 (2009) doi:10.1007/s00726-009-0271-6
